Pathway: UMP biosynthesis via de novo pathway
Organism: Escherichia coli (strain K12 / MC4100 / BW2952)

Class: Pyrimidine metabolism

Sub-pathway: (S)-dihydroorotate from bicarbonate
Step 2 of 3: Aspartate carbamoyltransferase catalytic subunit, gene pyrB (BWG_3953), UniProt C4ZRB8, EC 2.1.3.2
  carbamoyl phosphate + L-aspartate = N-carbamoyl-L-aspartate + phosphate + H(+) [RHEA:20013]
  Function: Catalyzes the condensation of carbamoyl phosphate and aspartate to form carbamoyl aspartate and inorganic phosphate, the committed step in the de novo pyrimidine nucleotide biosynthesis pathway.
  Evidence for the pathway: by sequence model
Step 3 of 3: Dihydroorotase, gene pyrC (BWG_0910), UniProt C4ZS02, EC 3.5.2.3
  (S)-dihydroorotate + H2O = N-carbamoyl-L-aspartate + H(+) [RHEA:24296]
  Cofactors: Zn(2+)
  Evidence for the pathway: by sequence model

Sub-pathway: orotate from (S)-dihydroorotate (quinone route)
Step 1 of 1: Dihydroorotate dehydrogenase (quinone), gene pyrD (BWG_0797), UniProt C4ZQ71, EC 1.3.5.2
  (S)-dihydroorotate + a quinone = orotate + a quinol [RHEA:30187]
  Cofactors: FMN
  Location: Cell membrane; Peripheral membrane protein
  Evidence for the pathway: by sequence model

Sub-pathway: UMP from orotate
Step 1 of 2: Orotate phosphoribosyltransferase, gene pyrE (BWG_3333), UniProt C4ZXN4, EC 2.4.2.10
  orotidine 5'-phosphate + diphosphate = orotate + 5-phospho-alpha-D-ribose 1-diphosphate [RHEA:10380]
  Cofactors: Mg(2+)
  Function: Catalyzes the transfer of a ribosyl phosphate group from 5-phosphoribose 1-diphosphate to orotate, leading to the formation of orotidine monophosphate (OMP).
  Evidence for the pathway: by sequence model
Step 2 of 2: Orotidine 5'-phosphate decarboxylase, gene pyrF (BWG_1112), UniProt C4ZTX6, EC 4.1.1.23
  orotidine 5'-phosphate + H(+) = UMP + CO2 [RHEA:11596]
  Function: Catalyzes the decarboxylation of orotidine 5'-monophosphate (OMP) to uridine 5'-monophosphate (UMP).
  Evidence for the pathway: by sequence model
